pentachlorophenol,NADPH:oxygen oxidoreductase (hydroxylating, dechloronating)
KEGG reaction R03982

Equation:
Pentachlorophenol + Oxygen + NADPH + H+ <=> Chloranil + Cl- + NADP+ + H2O

Compounds:
* H2O (C00001, H2O)
* NADPH (C00005, C21H30N7O17P3)
* NADP+ (C00006, C21H29N7O17P3)
* Oxygen (C00007, O2)
* H+ (C00080, H)
* Cl- (C00698, Cl)
* Pentachlorophenol (C02575, C6HCl5O)
* Chloranil (C18933, C6Cl4O2)

Substrate-product pairs:
* NADPH / NADP+ (RC00001)

Pathways:
* Chlorocyclohexane and chlorobenzene degradation (map00361)
* Metabolic pathways (map01100)
* Microbial metabolism in diverse environments (map01120)

Enzymes:
* pentachlorophenol monooxygenase (EC 1.14.13.50)

Orthologs:
* pentachlorophenol monooxygenase (pcpB, K03391)

Cross-references:
* RHEA: 18688
